LecA PA-I galactophilic lectin; LecA (changed from PA-I galactophilic lectin) (lecA, PA2570); also called pa1L; lecA (changed from pa1L)

Organism: Pseudomonas aeruginosa PAO1
Location: Cytoplasmic
General function: response to stimulus, movement of cell or subcellular component, heterophilic cell-cell adhesion via plasma membrane cell adhesion molecules